A KEGG BRITE hierarchy (part 2 of 11)

G Protein-coupled receptors
      D03556 Zuclopenthixol (INN)
      D08691 Zuclopenthixol acetate
      D08692 Zuclopenthixol decanoate
      D08693 Zuclopenthixol dihydrochloride
      D00560 Pimozide (JP19/USP/INN)
      D02340 Loxapine (USAN/INN)
      D00794 Loxapine succinate (USP)
      D08148 Loxapine hydrochloride
      D00454 Olanzapine (JAN/USP/INN)
      D06623 Olanzapine pamoate (USAN)
      D08456 Quetiapine (INN)
      D00458 Quetiapine fumarate (JP19/USP)
      D11769 Asenapine (INN)
      D02995 Asenapine maleate (JAN/USAN)
      D01226 Sulpiride (JP19/USAN/INN)
      D08549 Sultopride (INN)
      D02208 Sultopride hydrochloride (JAN)
      D08590 Tiapride (INN)
      D01522 Tiapride hydrochloride (JP19)
      D02682 Remoxipride (USAN)
      D02683 Remoxipride hydrochloride (USAN)
      D07310 Amisulpride (INN)
      D07312 Levosulpiride (INN)
      D00426 Risperidone (JP19/USP/INN)
      D08235 Mosapramine (INN)
      D01548 Mosapramine hydrochloride (JAN)
      D01321 Zotepine (JAN/INN)
      D01164 Aripiprazole (JP19/USP/INN)
      D10355 Aripiprazole cavoxil (USAN)
      D10364 Aripiprazole lauroxil (USAN)
      D10516 Aripiprazole hydrate (JAN)
      D05339 Paliperidone (JAN/USP/INN)
      D05340 Paliperidone palmitate (JAN/USAN)
      D02666 Iloperidone (USAN/INN)
      D09997 Cariprazine (USAN/INN)
      D09876 Cariprazine hydrochloride (JAN/USAN)
      D10309 Brexpiprazole (JAN/USAN/INN)
      D13183 Brexpiprazole fumarate hydrate (JAN)
      D07593 Buspirone (INN)
      D00702 Buspirone hydrochloride (USP)
      D08297 Opipramol (INN)
      D01477 Opipramol hydrochloride (JAN/USAN)
      D09953 Pridopidine (USAN/INN)
      D09954 Pridopidine hydrochloride (USAN)
      D02354 Thiethylperazine (USAN/INN)
      D01130 Thiethylperazine maleate (JAN/USP)
      D02610 Thiethylperazine malate (JAN)
      D01051 Spiperone (JAN/USAN)
      D01176 Blonanserin (JP19/INN)
      D01468 Nemonapride (JAN/INN)
      D01505 Talipexole hydrochloride (JAN)
      D02035 Timiperone (JAN)
      D02371 Clocapramine hydrochloride hydrate (JP19)
      D02372 Perospirone hydrochloride hydrate (JP19)
      D02605 Methoxypromazine maleate
      D02634 Alentemol hydrobromide (USAN)
      D02641 Butaclamol hydrochloride (USAN)
      D02644 Carphenazine maleate (USAN)
      D02645 Carvotroline hydrochloride (USAN)
      D02670 Mazapertine succinate (USAN)
      D02675 Ocaperidone (USAN)
      D02681 Piquindone hydrochloride (USAN)
      D02688 Tiospirone hydrochloride (USAN)
      D03214 Aplindore fumarate (USAN)
      D03494 Ciladopa hydrochloride (USAN)
      D04693 Lergotrile (USAN/INN)
      D04694 Lergotrile mesylate (USAN)
      D05124 Naxagolide hydrochloride (USAN)
      D05677 Quinelorane hydrochloride (USAN)
      D05682 Quinpirole hydrochloride (USAN)
      D05690 Raclopride C11 (USAN)
      D05804 Sarizotan hydrochloride (USAN)
      D05832 Sibenadet hydrochloride (USAN)
      D06566 Bifeprunox (USAN/INN)
      D06567 Bifeprunox mesylate (USAN)
      D07718 Clocapramine (INN)
      D07835 Dihydroergocryptine
      D08558 Talipexole (INN)
      D09366 Pardoprunox hydrochloride (USAN)
      D09397 Pardoprunox (USAN/INN)
      D10329 Zicronapine (USAN/INN)
      D10495 Zicronapine succinate (USAN)
      D11982 Trazpiroben (USAN/INN)
      D12733 Dordaviprone (USAN/INN)
      D12734 Dordaviprone hydrochloride (JAN/USAN)
      D12813 Brilaroxazine (USAN/INN)
      D12814 Brilaroxazine hydrochloride (USAN)
      D13099 Milsaperidone (USAN)
      D13268 Deulumateperone (USAN/INN)
    DRD3 [HSA:1814] [KO:K04146]
      D08132 Lisuride (INN)
      D01462 Lisuride maleate (JAN)
      D08489 Ropinirole (USAN/INN)
      D00784 Ropinirole hydrochloride (JAN/USP)
      D05575 Pramipexole (USAN/INN)
      D00559 Pramipexole dihydrochloride (USP)
      D07305 Piribedil (INN)
      D00374 Thiothixene (USP)
      D02612 Thiothixene hydrochloride (USP)
      D00454 Olanzapine (JAN/USP/INN)
      D06623 Olanzapine pamoate (USAN)
      D07310 Amisulpride (INN)
      D01164 Aripiprazole (JP19/USP/INN)
      D10355 Aripiprazole cavoxil (USAN)
      D10364 Aripiprazole lauroxil (USAN)
      D10516 Aripiprazole hydrate (JAN)
      D07316 Captodiame (BAN)
      D01176 Blonanserin (JP19/INN)
      D03214 Aplindore fumarate (USAN)
      D05682 Quinpirole hydrochloride (USAN)
      D09366 Pardoprunox hydrochloride (USAN)
      D09397 Pardoprunox (USAN/INN)
      D11982 Trazpiroben (USAN/INN)
    DRD4 [HSA:1815] [KO:K04147]
      D08132 Lisuride (INN)
      D01462 Lisuride maleate (JAN)
      D08489 Ropinirole (USAN/INN)
      D00784 Ropinirole hydrochloride (JAN/USP)
      D05575 Pramipexole (USAN/INN)
      D00559 Pramipexole dihydrochloride (USP)
      D00283 Clozapine (JAN/USP/INN)
      D00454 Olanzapine (JAN/USP/INN)
      D06623 Olanzapine pamoate (USAN)
      D02656 Fananserin (USAN/INN)
      D05891 Sonepiprazole mesylate (USAN)
    DRD5 [HSA:1816] [KO:K05840]
      D03937 Ecopipam hydrochloride (USAN)
      D11431 Tavapadon (USAN/INN)
      D12766 Razpipadon (USAN/INN)
  Histamine
    HRH1 [HSA:3269] [KO:K04149]
      D08587 Thonzylamine (INN)
      D01801 Thonzylamine hydrochloride (JAN/USAN)
      D08183 Mepyramine (INN)
      D05660 Pyrilamine maleate (USP)
      D07194 Thenalidine (INN)
      D08645 Tripelennamine (INN)
      D02091 Tripelennamine hydrochloride (USP)
      D06246 Tripelennamine citrate
      D07195 Chloropyramine (INN)
      D07679 Chloropyramine hydrochloride
      D00494 Promethazine (JAN/INN)
      D00480 Promethazine hydrochloride (JP19/USP)
      D01242 Promethazine teoclate (JAN/INN)
      D03290 Promethazine methylenedisalicylate (JAN)
      D08432 Promethazine maleate
      D08768 Promethazine hibenzate
      D07196 Tolpropamine (INN)
      D07853 Dimetindene (INN)
      D01343 Dimethindene maleate (USAN)
      D03535 Clemastine (USAN)
      D00666 Clemastine fumarate (JP19/USP)
      D07197 Bamipine (INN)
      D07492 Bamipine dihydrochloride
      D07493 Bamipine lactate
      D08355 Pheniramine (INN)
      D01174 Pheniramine maleate (JAN/USP)
      D08091 Isothipendyl (INN)
      D01143 Isothipendyl hydrochloride (JAN)
      D00300 Diphenhydramine (JP19/INN)
      D00669 Diphenhydramine hydrochloride (JP19/USP)
      D02419 Diphenhydramine salicylate (JAN)
      D03285 Diphenhydramine tannate (JP19)
      D03360 Diphenhydramine laurylsulfate (JAN)
      D03854 Diphenhydramine citrate (USP)
      D07198 Chlorphenoxamine (INN)
      D07684 Chlorphenoxamine hydrochloride
      D07875 Doxepin (INN)
      D00814 Doxepin hydrochloride (USP)
      D00774 Orphenadrine citrate (USP)
      D07854 Dimetotiazine (INN)
      D01902 Fonazine mesylate (USAN)
      D02599 Orphenadrine hydrochloride
      D00270 Chlorpromazine (USP/INN)
      D00789 Chlorpromazine hydrochloride (JP19/USP)
      D03274 Chlorpromazine hibenzate (JAN)
      D04034 Chlorpromazine phenolphthalinate (JAN)
      D09819 Chlorpromazine tannate (JAN)
      D00454 Olanzapine (JAN/USP/INN)
      D06623 Olanzapine pamoate (USAN)
      D08054 Hydroxyzine (INN)
      D00672 Hydroxyzine hydrochloride (JP19/USP)
      D01096 Hydroxyzine pamoate (JP19/USP)
      D08297 Opipramol (INN)
      D01477 Opipramol hydrochloride (JAN/USAN)
      D08216 Mianserin (INN)
      D01358 Mianserin hydrochloride (JAN/USAN)
      D07522 Betahistine (INN)
      D01592 Betahistine mesilate (JP19)
      D03102 Betahistine hydrochloride (USP)
      D01295 Cinnarizine (JAN/USAN/INN)
      D07734 Cinnarizine dihydrochloride
      D08117 Levocabastine (INN)
      D01717 Levocabastine hydrochloride (JAN/USP)
      D07483 Azelastine (INN)
      D00659 Azelastine hydrochloride (JP19/USP)
      D07458 Antazoline (INN)
      D02950 Antazoline phosphate (USP)
      D07459 Antazoline hydrochloride
      D08293 Olopatadine (INN)
      D01192 Olopatadine hydrochloride (JP19/USP)
      D03166 Bromodiphenhydramine hydrochloride (USP)
      D07862 Diphenylpyraline (INN)
      D01172 Diphenylpyraline hydrochloride (JAN)
      D01627 Diphenylpyraline teoclate (JAN)
      D07617 Carbinoxamine (INN)
      D01336 Carbinoxamine maleate (JAN/USP)
      D09808 Carbinoxamine diphenyldisulfonate (JAN)
      D07878 Doxylamine (INN)
      D02327 Doxylamine succinate (USP)
      D00520 Dimenhydrinate (JP19/USP/INN)
      D07543 Brompheniramine (INN)
      D00663 Brompheniramine maleate (USP)
      D07803 Dexchlorpheniramine (INN)
      D00668 Dexchlorpheniramine maleate (USP)
      D07398 Chlorphenamine (INN)
      D00665 Chlorpheniramine maleate (JP19/USP)
      D03475 Chlorpheniramine polistirex (USAN)
      D03704 Dexbrompheniramine maleate (USP)
      D07400 Histapyrrodine (INN)
      D07125 Alimemazine (INN)
      D02245 Trimeprazine tartrate (USP)
      D04979 Methdilazine (INN)
      D04980 Methdilazine hydrochloride (USP)
      D01324 Mequitazine (JP19/INN)
      D07401 Oxomemazine (INN)
      D07547 Buclizine (INN)
      D02089 Buclizine hydrochloride (USAN)
      D03621 Cyclizine (INN)
      D02090 Cyclizine lactate (BAN)
      D03622 Cyclizine hydrochloride (USP)
      D08163 Meclozine (BAN)
      D01317 Meclizine hydrochloride (JAN/USP)
      D07662 Cetirizine (INN)
      D00664 Cetirizine hydrochloride (JP19/USP)
      D07402 Levocetirizine (USAN/INN)
      D08118 Levocetirizine dihydrochloride (USP)
      D07765 Cyproheptadine (INN)
      D02234 Cyproheptadine hydrochloride (JP19/USP)
      D08353 Phenindamine (INN)
      D02148 Phenindamine tartrate (USAN)
      D08648 Triprolidine (INN)
      D01782 Triprolidine hydrochloride (USP)
      D07403 Pyrrobutamine (BAN)
      D07482 Azatadine (INN)
      D00662 Azatadine maleate (USP)
      D00234 Astemizole (JAN/USP/INN)
      D00521 Terfenadine (JAN/USAN/INN)
      D00364 Loratadine (JAN/USP/INN)
      D08161 Mebhydrolin (INN)
      D01786 Mebhydrolin napadisilate (JAN)
      D07404 Deptropine (INN)
      D07790 Deptropine citrate
      D08105 Ketotifen (INN)
      D01332 Ketotifen fumarate (JP19/USAN)
      D02760 Acrivastine (USAN/INN)
      D01478 Ebastine (JP19/USAN/INN)
      D07406 Pimethixene (INN)
      D07900 Epinastine (INN)
      D01713 Epinastine hydrochloride (JAN)
      D01117 Mizolastine (JAN/INN)
      D07958 Fexofenadine (INN)
      D00671 Fexofenadine hydrochloride (JP19/USP)
      D03693 Desloratadine (JAN/USP/INN)
      D07407 Rupatadine (USAN/INN)
      D08497 Rupatadine fumarate (JAN/USAN)
      D09570 Bilastine (JAN/INN)
      D10230 Quifenadine (INN)
      D10510 Sequifenadine
      D07890 Emedastine (INN)
      D02249 Emedastine difumarate (JP19/USP)
      D06552 Alcaftadine (JAN/USAN/INN)
      D04445 Histamine phosphate (USP)
      D01460 Homochlorcyclizine hydrochloride (JP19)
      D01654 Bepotastine besylate (USAN)
      D01701 Difeterol hydrochloride (JAN)
      D02067 Diphenylimidazole (JAN)
      D03056 Barmastine (USAN/INN)
      D03491 Cidoxepin hydrochloride (USAN)
      D03568 Closiramine aceturate (USAN)
      D03620 Cycliramine maleate (USAN)
      D03893 Dorastine hydrochloride (USAN)
      D03963 Efletirizine dihydrochloride (USAN)
      D04055 Esmirtazapine maleate (USAN)
      D04494 Icotidine (USAN)
      D05196 Noberastine (USAN/INN)
      D05664 Pyroxamine maleate (USAN)
      D05742 Rocastine hydrochloride (USAN)
      D05769 Rotoxamine (USAN/INN)
      D06012 Tazifylline hydrochloride (USAN)
      D06021 Tecastemizole (USAN/INN)
      D06063 Temelastine (USAN/INN)
      D06084 Tesmilifene hydrochloride (USAN)
      D06376 Zolamine hydrochloride (USAN)
      D07532 Bisulepin
      D07533 Bisulepin hydrochloride
      D07860 Dioxopromethazine hydrochloride
      D07889 Embramine (INN)
      D08040 Histamine (DCF)
      D08041 Homochlorcyclizine (INN)
      D08305 Orphenadrine (INN)
      D08967 Phenyltoloxamine citrate (USP)
      D09705 Bepotastine (USAN/INN)
      D09747 Difeterol phosphate (JAN)
      D09748 Difeterol (JAN/INN)
      D09838 Broizine (JAN)
    HRH2 [HSA:3274] [KO:K04150]
      D00295 Cimetidine (JP19/USP/INN)
      D03503 Cimetidine hydrochloride (USP)
      D00422 Ranitidine (USAN/INN)
      D00673 Ranitidine hydrochloride (JP19/USP)
      D00318 Famotidine (JP19/USP/INN)
      D00440 Nizatidine (JP19/USP/INN)
      D07072 Niperotidine (INN)
      D08494 Roxatidine (INN)
      D01467 Roxatidine acetate hydrochloride (JP19/USAN)
      D08495 Roxatidine acetate (BAN)
      D05699 Ranitidine bismuth citrate (USAN)
      D01131 Lafutidine (JP19/INN)
      D00721 Methanthelinium bromide (INN)
      D01187 Betazole hydrochloride (JAN)
      D04445 Histamine phosphate (USP)
      D01193 Osutidine (JAN/INN)
      D01698 Dalcotidine (JAN/INN)
      D01861 Pibutidine hydrochloride (JAN)
      D03889 Donetidine (USAN)
      D04098 Etintidine hydrochloride (USAN)
      D04494 Icotidine (USAN)
      D04517 Impromidine hydrochloride (USAN)
      D04680 Lavoltidine succinate (USAN)
      D04794 Lupitidine hydrochloride (USAN)
      D05004 Metiamide (USAN/INN)
      D05306 Oxmetidine hydrochloride (USAN)
      D05307 Oxmetidine mesylate (USAN)
      D05939 Sufotidine (USAN/INN)
      D06157 Tiotidine (USAN/INN)
      D06355 Zaltidine hydrochloride (USAN)
      D08040 Histamine (DCF)
    HRH3 [HSA:11255] [KO:K04151]
      D07522 Betahistine (INN)
      D01592 Betahistine mesilate (JP19)
      D03102 Betahistine hydrochloride (USP)
      D10749 Pitolisant (USAN/INN)
      D11490 Pitolisant hydrochloride (JAN/USAN)
      D04445 Histamine phosphate (USP)
      D03518 Cipralisant maleate (USAN)
      D08040 Histamine (DCF)
      D09870 Bavisant (USAN/INN)
      D09871 Bavisant dihydrochloride (USAN)
      D10128 Irdabisant (USAN)
      D10129 Irdabisant hydrochloride (USAN)
    HRH4 [HSA:59340] [KO:K04152]
      D08040 Histamine (DCF)
      D10735 Toreforant (USAN/INN)
      D10736 Toreforant tartrate (USAN)
      D11819 Adriforant (USAN/INN)
  Serotonin
    HTR1 [HSA:3350 3351 3352 3354 3355] [KO:K04153]
      D07700 Cinitapride (INN)
      D07701 Cinitapride tartrate
      D05523 Pizotyline (USAN)
      D08397 Pizotifen malate
      D01321 Zotepine (JAN/INN)
      D07765 Cyproheptadine (INN)
      D02234 Cyproheptadine hydrochloride (JP19/USP)
      D04533 Indorenate hydrochloride (USAN)
    HTR1A [HSA:3350] [KO:K04153]
      D07906 Ergotamine (INN)
      D02577 Flibanserin (USAN/INN)
      D00679 Ergotamine tartrate (JP19/USP)
      D02357 Methysergide (USAN/INN)
      D00681 Methysergide maleate (USP)
      D08385 Pipotiazine (INN)
      D02680 Pipotiazine palmitate (USAN)
      D02995 Asenapine maleate (JAN/USAN)
      D01164 Aripiprazole (JP19/USP/INN)
      D10355 Aripiprazole cavoxil (USAN)
      D10364 Aripiprazole lauroxil (USAN)
      D10516 Aripiprazole hydrate (JAN)
      D09997 Cariprazine (USAN/INN)
      D09876 Cariprazine hydrochloride (JAN/USAN)
      D10309 Brexpiprazole (JAN/USAN/INN)
      D13183 Brexpiprazole fumarate hydrate (JAN)
      D07593 Buspirone (INN)
      D00702 Buspirone hydrochloride (USP)
      D04314 Gepirone hydrochloride (USAN)
      D09698 Vilazodone (USAN/INN)
      D09699 Vilazodone hydrochloride (USAN)
      D10184 Vortioxetine (USAN)
      D10185 Vortioxetine hydrobromide (JAN/USAN)
      D12544 Vortioxetine hemihydrobromide (USAN)
      D06327 Xaliproden (USAN)
      D01537 Xaliproden hydrochloride (JAN)
      D01992 Tandospirone citrate (JAN/USAN)
      D02568 Flesinoxan (INN)
      D02569 Sunepitron hydrochloride (USAN)
      D02576 Eptapirone (INN)
      D02688 Tiospirone hydrochloride (USAN)
      D02767 Adatanserin hydrochloride (USAN)
      D03121 Binospirone mesylate (USAN)
      D04611 Ipsapirone hydrochloride (USAN)
      D04683 Lecozotan hydrochloride (USAN)
      D05804 Sarizotan hydrochloride (USAN)
      D06354 Zalospirone hydrochloride (USAN)
      D06566 Bifeprunox (USAN/INN)
      D06567 Bifeprunox mesylate (USAN)
      D08561 Tandospirone (INN)
      D09358 Naluzotan (USAN/INN)
      D09359 Naluzotan hydrochloride (USAN)
      D09366 Pardoprunox hydrochloride (USAN)
      D09397 Pardoprunox (USAN/INN)
      D12474 Ulotaront (USAN/INN)
      D12475 Ulotaront hydrochloride (JAN/USAN)
    HTR1B [HSA:3351] [KO:K04153]
      D07906 Ergotamine (INN)
      D07837 Dihydroergotamine (INN)
      D02211 Dihydroergotamine mesylate (USP)
      D07838 Dihydroergotamine tartrate
      D00679 Ergotamine tartrate (JP19/USP)
      D00451 Sumatriptan (JAN/USP/INN)
      D00676 Sumatriptan succinate (JAN/USP)
      D08255 Naratriptan (INN)
      D00674 Naratriptan hydrochloride (JAN/USP)
      D00415 Zolmitriptan (JAN/USP/INN)
      D08485 Rizatriptan (INN)
      D00675 Rizatriptan benzoate (JAN/USP)
      D05740 Rizatriptan sulfate (USAN)
      D02824 Almotriptan (USAN)
      D02825 Almotriptan malate (USP)
      D07887 Eletriptan (INN)
      D01973 Eletriptan hydrobromide (JAN/USAN)
      D11617 Eletriptan hydrobromide monohydrate
      D07997 Frovatriptan (INN)
      D04264 Frovatriptan succinate (USAN)
      D02826 Alniditan dihydrochloride (USAN)
      D03014 Avitriptan fumarate (USAN)
      D03982 Elzasonan citrate (USAN)
      D03983 Elzasonan hydrochloride (USAN)
    HTR1D [HSA:3352] [KO:K04153]
      D07945 Fenfluramine (INN)
      D04148 Fenfluramine hydrochloride (JAN/USAN)
      D07906 Ergotamine (INN)
      D07837 Dihydroergotamine (INN)
      D02211 Dihydroergotamine mesylate (USP)
      D07838 Dihydroergotamine tartrate
      D00679 Ergotamine tartrate (JP19/USP)
      D00451 Sumatriptan (JAN/USP/INN)
      D00676 Sumatriptan succinate (JAN/USP)
      D08255 Naratriptan (INN)
      D00674 Naratriptan hydrochloride (JAN/USP)
      D00415 Zolmitriptan (JAN/USP/INN)
      D08485 Rizatriptan (INN)
      D00675 Rizatriptan benzoate (JAN/USP)
      D05740 Rizatriptan sulfate (USAN)
      D02824 Almotriptan (USAN)
      D02825 Almotriptan malate (USP)
      D07887 Eletriptan (INN)
      D01973 Eletriptan hydrobromide (JAN/USAN)
      D11617 Eletriptan hydrobromide monohydrate
      D07997 Frovatriptan (INN)
      D04264 Frovatriptan succinate (USAN)
      D02826 Alniditan dihydrochloride (USAN)
      D03014 Avitriptan fumarate (USAN)
      D03982 Elzasonan citrate (USAN)
      D03983 Elzasonan hydrochloride (USAN)
    HTR1F [HSA:3355] [KO:K04153]
      D10338 Lasmiditan (USAN/INN)
      D10424 Lasmiditan succinate (JAN/USAN)
    HTR2 [HSA:3356 3357 3358] [KO:K04157]
      D07700 Cinitapride (INN)
      D07701 Cinitapride tartrate
      D02577 Flibanserin (USAN/INN)
      D02357 Methysergide (USAN/INN)
      D00681 Methysergide maleate (USP)
      D05523 Pizotyline (USAN)
      D08397 Pizotifen malate
      D07854 Dimetotiazine (INN)
      D01902 Fonazine mesylate (USAN)
      D00270 Chlorpromazine (USP/INN)
      D00789 Chlorpromazine hydrochloride (JP19/USP)
      D03274 Chlorpromazine hibenzate (JAN)
      D04034 Chlorpromazine phenolphthalinate (JAN)
      D09819 Chlorpromazine tannate (JAN)
      D01485 Propericiazine (JAN)
      D00454 Olanzapine (JAN/USP/INN)
      D06623 Olanzapine pamoate (USAN)
      D02666 Iloperidone (USAN/INN)
      D08297 Opipramol (INN)
      D01477 Opipramol hydrochloride (JAN/USAN)
      D08626 Trazodone (INN)
      D00820 Trazodone hydrochloride (JAN/USP)
      D00563 Mirtazapine (JAN/USP/INN)
      D11056 Mirtazapine hydrate (JAN)
      D07765 Cyproheptadine (INN)
      D02234 Cyproheptadine hydrochloride (JP19/USP)
      D02675 Ocaperidone (USAN)
      D02686 Setoperone (USAN/INN)
      D02688 Tiospirone hydrochloride (USAN)
      D02767 Adatanserin hydrochloride (USAN)
      D04320 Glemanserin (USAN/INN)
      D05015 Metrenperone (USAN/INN)
      D05395 Pelanserin hydrochloride (USAN)
      D05829 Sergolexole maleate (USAN)
      D06253 Tropanserin hydrochloride (USAN)
      D06343 Xylamidine tosylate (USAN)
      D12707 Brolamfetamine (INN)
      D13099 Milsaperidone (USAN)
      D13332 Lysergide (USAN)
      D13334 Lysergide tartrate (USAN)
    HTR2A [HSA:3356] [KO:K04157]
      D00274 Cisapride (USP/INN)
      D02092 Cisapride (JAN)
      D07945 Fenfluramine (INN)
      D04148 Fenfluramine hydrochloride (JAN/USAN)
      D02363 Ketanserin (USAN/INN)
      D08099 Ketanserin tartrate
      D08244 Naftidrofuryl (INN)
      D05107 Nafronyl oxalate (USAN)
      D07307 Cyamemazine (INN)
      D07756 Cyamemazine tartrate
      D02671 Mesoridazine (USAN/INN)
      D00795 Mesoridazine besylate (USP)
      D08385 Pipotiazine (INN)
      D02680 Pipotiazine palmitate (USAN)
      D11169 Lumateperone (USAN/INN)
      D11170 Lumateperone tosylate (USAN)
      D00561 Sertindole (USAN/INN)
      D08687 Ziprasidone (INN)
      D01939 Ziprasidone hydrochloride (USP)
      D02100 Ziprasidone mesylate (USAN)
      D04820 Lurasidone hydrochloride (JAN/USAN)
      D02340 Loxapine (USAN/INN)
      D00794 Loxapine succinate (USP)
      D08148 Loxapine hydrochloride
      D00283 Clozapine (JAN/USP/INN)
      D08456 Quetiapine (INN)
      D00458 Quetiapine fumarate (JP19/USP)
      D11769 Asenapine (INN)
      D02995 Asenapine maleate (JAN/USAN)
      D00426 Risperidone (JP19/USP/INN)
      D08235 Mosapramine (INN)
      D01548 Mosapramine hydrochloride (JAN)
      D01164 Aripiprazole (JP19/USP/INN)
      D10355 Aripiprazole cavoxil (USAN)
      D10364 Aripiprazole lauroxil (USAN)
      D10516 Aripiprazole hydrate (JAN)
      D05339 Paliperidone (JAN/USP/INN)
      D05340 Paliperidone palmitate (JAN/USAN)
      D09997 Cariprazine (USAN/INN)
      D09876 Cariprazine hydrochloride (JAN/USAN)
      D10309 Brexpiprazole (JAN/USAN/INN)
      D13183 Brexpiprazole fumarate hydrate (JAN)
      D08969 Pimavanserin tartrate (USAN)
      D08216 Mianserin (INN)
      D01358 Mianserin hydrochloride (JAN/USAN)
      D08257 Nefazodone (INN)
      D00819 Nefazodone hydrochloride (USP)
      D01176 Blonanserin (JP19/INN)
      D01624 Sarpogrelate hydrochloride (JP19)
      D02372 Perospirone hydrochloride hydrate (JP19)
      D02656 Fananserin (USAN/INN)
      D02836 Altanserin tartrate (USAN)
      D02893 Amesergide (USAN/INN)
      D03005 Atiprosin maleate (USAN)
      D04055 Esmirtazapine maleate (USAN)
      D04788 Lubazodone hydrochloride (USAN)
      D05738 Ritanserin (USAN/INN)
      D06632 Pruvanserin (USAN/INN)
      D06633 Pruvanserin hydrochloride (USAN)
      D08508 Sarpogrelate (INN)
      D09645 Nelotanserin (USAN/INN)
      D09976 Temanogrel (USAN/INN)
      D09977 Temanogrel hydrochloride (USAN)
      D10006 Eplivanserin (USAN/INN)
      D10329 Zicronapine (USAN/INN)
      D10495 Zicronapine succinate (USAN)
      D12881 Psilocybin (USAN)
      D13135 Deupsilocin besylate (USAN)
      D13136 Deupsilocin (USAN/INN)
      D13141 Dimethyltryptamine (USAN/INN)
      D13268 Deulumateperone (USAN/INN)
      D13275 Remlifanserin (USAN/INN)
    HTR2C [HSA:3358] [KO:K04157]
      D07945 Fenfluramine (INN)
      D04148 Fenfluramine hydrochloride (JAN/USAN)
      D06613 Lorcaserin hydrochloride (USAN)
      D11566 Lorcaserin hydrochloride hemihydrate
      D07307 Cyamemazine (INN)
      D07756 Cyamemazine tartrate
      D00283 Clozapine (JAN/USP/INN)
      D02995 Asenapine maleate (JAN/USAN)
      D08969 Pimavanserin tartrate (USAN)
      D07316 Captodiame (BAN)
      D08216 Mianserin (INN)
      D01358 Mianserin hydrochloride (JAN/USAN)
      D08257 Nefazodone (INN)
      D00819 Nefazodone hydrochloride (USP)
      D02578 Agomelatine (INN)
      D02893 Amesergide (USAN/INN)
      D05738 Ritanserin (USAN/INN)
      D06660 Vabicaserin hydrochloride (USAN)
      D10170 Tedatioxetine (USAN)
      D10171 Tedatioxetine hydrobromide (USAN)
      D10710 Idalopirdine (USAN/INN)
      D13035 Bexicaserin (USAN/INN)
      D13036 Bexicaserin hydrochloride (USAN)
    HTR4 [HSA:3360] [KO:K04160]
      D00274 Cisapride (USP/INN)
      D02092 Cisapride (JAN)
      D07700 Cinitapride (INN)
      D07701 Cinitapride tartrate
      D08236 Mosapride (INN)
      D01994 Mosapride citrate hydrate (JP19)
      D09205 Prucalopride (USAN/INN)
      D10152 Prucalopride succinate (USAN)
      D06056 Tegaserod (USAN/INN)
      D02730 Tegaserod maleate (USAN)
      D01838 Fabesetron hydrochloride (JAN)
      D05471 Piboserod hydrochloride (USAN)
      D05941 Sulamserod hydrochloride (USAN)
      D06396 Renzapride (INN)
      D09693 Velusetrag (USAN/INN)
      D09694 Velusetrag hydrochloride (USAN)
      D09933 Naronapride (USAN/INN)
      D09934 Naronapride dihydrochloride (USAN)
      D11220 Relenopride (USAN/INN)
      D11221 Relenopride hydrochloride (USAN)
      D12157 Felcisetrag (USAN/INN)
    HTR6 [HSA:3362] [KO:K04162]
      D00454 Olanzapine (JAN/USP/INN)
      D06623 Olanzapine pamoate (USAN)
      D02995 Asenapine maleate (JAN/USAN)
      D02688 Tiospirone hydrochloride (USAN)
      D10099 Cerlapirdine (USAN)
      D10100 Cerlapirdine hydrochloride (USAN)
      D10710 Idalopirdine (USAN/INN)
      D10747 Idalopirdine hydrochloride (JAN)
    HTR7 [HSA:3363] [KO:K04163]
      D02357 Methysergide (USAN/INN)
      D00681 Methysergide maleate (USP)
      D02995 Asenapine maleate (JAN/USAN)
  Trace amine
    TAAR [HSA:134864 9287 9038 319100 83551 134860] [KO:K05051]
      D11830 Ralmitaront (USAN/INN)
    TAAR1 [HSA:134864] [KO:K05051]
      D12474 Ulotaront (USAN/INN)
      D12475 Ulotaront hydrochloride (JAN/USAN)
      D12707 Brolamfetamine (INN)
  Anaphylatoxin
    C5AR1 (CD88) [HSA:728] [KO:K04010]
      D11093 Avacopan (JAN/USAN/INN)
  Angiotensin
    AGTR1 [HSA:185] [KO:K04166]
      D02939 Angiotensin amide (USAN)
      D00150 Angiotensin II (INN)
      D02014 Angiotensin II (USAN)
      D11142 Angiotensin II acetate (USAN)
      D08146 Losartan (INN)
      D00357 Losartan potassium (JP19/USP)
      D04040 Eprosartan (USAN/INN)
      D02082 Eprosartan mesylate (USAN)
      D00400 Valsartan (JP19/USP/INN)
      D00523 Irbesartan (JP19/USP/INN)
      D06010 Tasosartan (USAN/INN)
      D00522 Candesartan (USAN/INN)
      D00626 Candesartan cilexetil (JP19/USP)
      D00627 Telmisartan (JP19/USP/INN)
      D01204 Olmesartan medoxomil (JP19/USP)
      D08067 Azilsartan medoxomil (USAN)
      D08865 Azilsartan kamedoxomil (USAN)
      D10556 Fimasartan (INN)
      D10226 Sacubitril valsartan sodium hydrate (JAN)
      D11776 Sparsentan (JAN/USAN/INN)
      D01922 Pratosartan (JAN/INN)
      D04126 Saralasin acetate (USAN)
      D04243 Forasartan (USAN/INN)
      D05246 Olmesartan (USAN/INN)
      D05801 Saprisartan potassium (USAN)
      D08864 Azilsartan (JAN/USAN/INN)
      D12942 Talfirastide (USAN/INN)
      D13133 Buloxibutid (USAN/INN)
      D13134 Buloxibutid sodium (USAN)
    AGTR2 [HSA:186] [KO:K04167]
      D02939 Angiotensin amide (USAN)
      D00150 Angiotensin II (INN)
      D02014 Angiotensin II (USAN)
      D11142 Angiotensin II acetate (USAN)
      D04126 Saralasin acetate (USAN)
      D13133 Buloxibutid (USAN/INN)
      D13134 Buloxibutid sodium (USAN)
  Bradykinin
    BDKRB2 [HSA:624] [KO:K03916]
      D04492 Icatibant acetate (JAN/USAN)
      D03677 Deltibant (USAN/INN)
      D08937 Labradimil (INN/USAN)
      D12618 Deucrictibant (USAN/INN)
  Cholecystokinin
    CCKAR [HSA:886] [KO:K04194]
      D03442 Ceruletide (USAN/INN)
      D03443 Ceruletide diethylamine (USAN)
      D01113 Loxiglumide (JAN/INN)
      D01858 Panazepide (JAN)
      D02693 Devazepide (USAN/INN)
      D02710 Tarazepide (INN)
    CCKBR [HSA:887] [KO:K04195]
      D01818 Proglumide (JP19/USAN/INN)
      D01631 Pentagastrin (JAN/USAN/INN)
      D01858 Panazepide (JAN)
  Endothelin
    EDNR [HSA:1909 1910] [KO:K04197 K04198]
      D11974 Centhaquine (USAN)
      D11975 Centhaquine citrate (USAN)
      D11441 Aprocitentan (USAN/INN)
      D07538 Bosentan (INN)
      D01227 Bosentan (USAN)
      D10135 Macitentan (JAN/USAN)
    EDNRA [HSA:1909] [KO:K04197]
      D07077 Ambrisentan (JAN/INN)
      D07171 Sitaxentan (USAN/INN)
      D08517 Sitaxentan sodium (USAN)
      D11664 Clazosentan (USAN/INN)
      D07682 Clazosentan sodium (JAN/USAN)
      D11776 Sparsentan (JAN/USAN/INN)
      D03009 Atrasentan hydrochloride (USAN)
      D03953 Edonentan (USAN)
      D04128 Fandosentan potassium (USAN)
      D07741 Zibotentan (JAN/USAN/INN)
    EDNRB [HSA:1910] [KO:K04198]
      D11964 Sovatelitide (USAN)
  Follicle stimulating hormone
    FSHR [HSA:2492] [KO:K04247]
      D06457 Gonadotropin, chorionic (USP)
      D02692 Menotropins (USAN)
      D06459 Purified human menopausal gonadotrophin (JAN)
      D05258 Serum gonadotrophin (JAN)
      D06269 Urofollitropin (USAN/INN)
      D04429 Follitropin alfa (genetical recombination) (JAN)
      D04430 Follitropin beta (genetical recombination) (JAN)
      D08895 Corifollitropin alfa (INN/USAN)
      D06400 Follitropin delta (USAN)
      D01281 Cyclofenil (JAN/INN)
  Ghrelin
    GHSR [HSA:2693] [KO:K04284]
      D10563 Macimorelin (USAN)
      D10562 Macimorelin acetate (USAN)
      D02040 Pralmorelin dihydrochloride (USAN)
      D03373 Capromorelin tartrate (USAN)
      D05734 Rismorelin porcine (USAN)
      D08856 Anamorelin hydrochloride (JAN/USAN)
      D09981 Ulimorelin (USAN/INN)
      D09982 Ulimorelin hydrochloride (USAN)
      D10660 Relamorelin (USAN/INN)
  Gonadotropin-releasing hormone
    GNRHR [HSA:2798] [KO:K04280]
      D08027 Gonadorelin (INN)
      D00988 Gonadorelin hydrochloride (USP)
      D03267 Gonadorelin diacetate (JP19)
      D04361 Gonadorelin acetate (USP)
      D08241 Nafarelin (INN)
      D00990 Nafarelin acetate (USAN)
      D08010 Ganirelix (INN)
      D04302 Ganirelix acetate (JAN/USAN)
      D07665 Cetrorelix (INN)
      D01685 Cetrorelix acetate (JAN/USAN)
      D09335 Elagolix (USAN/INN)
      D09336 Elagolix sodium (USAN)
      D11608 Linzagolix (USAN/INN)
      D11609 Linzagolix choline (JAN/USAN)
      D07259 Buserelin (INN)
      D01831 Buserelin acetate (JAN/USAN)
      D08113 Leuprolide (USAN)
      D00989 Leuprolide acetate (USP)
      D12337 Leuprolide mesylate (USAN)
      D04405 Goserelin (USAN/INN)
      D00573 Goserelin acetate (JP19/USP)
      D06247 Triptorelin (USAN/INN)
      D06248 Triptorelin pamoate (USAN)
      D08649 Triptorelin acetate
      D02369 Histrelin (USAN/INN)
      D02116 Histrelin acetate
      D02738 Abarelix (USAN/INN)
      D08901 Degarelix (INN/USAN)
      D08635 Degarelix acetate (USAN)
      D09400 Degarelix acetate (JAN)
      D10888 Relugolix (JAN/USAN/INN)
      D04644 Iturelix (USAN/INN)
      D04823 Lutrelin acetate (USAN)
      D05599 Prazarelix acetate (USAN)
      D07957 Fertirelin (INN)
      D11351 Opigolix (USAN/INN)
  Lutropin-choriogonadotropic hormone
    LHCGR [HSA:3973] [KO:K04248]
      D06457 Gonadotropin, chorionic (USP)
      D02692 Menotropins (USAN)
      D06459 Purified human menopausal gonadotrophin (JAN)
      D05258 Serum gonadotrophin (JAN)
      D04824 Lutropin alfa (USAN/INN)
      D03478 Choriogonadotropin alfa (USAN/INN)
      D01281 Cyclofenil (JAN/INN)
  Melanocortin
    MC1R [HSA:4157] [KO:K04199]
      D10511 Afamelanotide (USAN/INN)
      D11334 Afamelanotide acetate (USAN)
      D06569 Bremelanotide (USAN/INN)
      D11629 Bremelanotide acetate (USAN)
      D12147 Dersimelagon (USAN/INN)
      D12148 Dersimelagon phosphate (USAN)
      D13177 Resomelagon (USAN/INN)
      D13178 Resomelagon acetate (USAN)
    MC2R [HSA:4158] [KO:K04200]
      D00146 Corticotropin (USP/INN)
      D03593 Corticotropin zinc hydroxide
      D06544 Corticotropin, repository (USP)
      D00284 Cosyntropin (USP)
      D02105 Tetracosactide acetate (JAN)
      D07417 Alsactide (INN)
      D05827 Seractide acetate (USAN)
      D09801 Giractide acetate (JAN)
      D09937 Giractide (INN)
      D13102 Atumelnant (USAN/INN)
      D13103 Atumelnant maleate (USAN)
    MC3R [HSA:4159] [KO:K04201]
      D13177 Resomelagon (USAN/INN)
      D13178 Resomelagon acetate (USAN)
    MC4R [HSA:4160] [KO:K04202]
      D11927 Setmelanotide (USAN/INN)
      D11928 Setmelanotide acetate (JAN)
      D11929 Setmelanotide hydrochloride (USAN)
      D06569 Bremelanotide (USAN/INN)
      D11629 Bremelanotide acetate (USAN)
  Motilin
    MLNR [HSA:2862] [KO:K05266]
      D02801 Alemcinal (USAN/INN)
      D03216 Atilmotin (USAN/INN)
      D04497 Idremcinal (USAN/INN)
      D05053 Mitemcinal fumarate (USAN)
      D10330 Camicinal (USAN/INN)
  Neuropeptide Y
    NPY5R [HSA:4889] [KO:K04207]
      D08026 Velneperit (USAN/INN)
  Opioid
    OPRM1 [HSA:4988] [KO:K04215]
      D08639 Trimebutine (INN)
      D01500 Trimebutine maleate (JP19)
      D06618 Methylnaltrexone bromide (JAN/USAN)
      D02878 Alvimopan (USAN)
      D10479 Naloxegol (USAN/INN)
      D10375 Naloxegol oxalate (USAN)
      D08249 Naloxone (INN)
      D01340 Naloxone hydrochloride (JP19/USP)
      D11620 Naloxone hydrochloride dihydrate
      D10188 Naldemedine (USAN/INN)
      D10478 Naldemedine tosylate (JAN/USAN)
      D07861 Diphenoxylate (INN)
      D03860 Diphenoxylate hydrochloride (USP)
      D08144 Loperamide (INN)
      D00729 Loperamide hydrochloride (JAN/USP)
      D03809 Difenoxin (USAN/INN)
      D11583 Difenoxin hydrochloride
      D07113 Loperamide oxide (INN)
      D10403 Eluxadoline (USAN/INN)
      D00320 Fentanyl (JAN/USP/INN)
      D01399 Fentanyl citrate (JP19/USP)
      D10811 Fentanyl hydrochloride (JAN)
      D07122 Alfentanil (INN)
      D00835 Alfentanil hydrochloride (USP)
      D05938 Sufentanil (USAN/INN)
      D00845 Sufentanil citrate (USP)
      D02941 Anileridine (USP/INN)
      D02942 Anileridine hydrochloride (USP)
      D08473 Remifentanil (INN)
      D01177 Remifentanil hydrochloride (JAN/USAN)
      D08233 Morphine (BAN)
      D00842 Morphine sulfate (USP)
      D02271 Morphine hydrochloride hydrate (JP19)
      D08234 Morphine tartrate
      D08047 Hydromorphone (INN)
      D00839 Hydromorphone hydrochloride (JAN/USP)
      D07285 Nicomorphine (INN)
      D08273 Nicomorphine hydrochloride
      D05312 Oxycodone (USAN/INN)
      D00847 Oxycodone hydrochloride (USP)
      D03783 Oxycodone terephthalate (USP)
      D05462 Oxycodone hydrochloride hydrate (JP19)
      D07831 Dihydrocodeine (INN)
      D01481 Dihydrocodeine phosphate (JP19)
      D03825 Dihydrocodeine bitartrate (USP)
      D07832 Dihydrocodeine thiocyanate
      D08323 Oxymorphone (INN)
      D00844 Oxymorphone hydrochloride (USP)
      D08100 Ketobemidone (INN)
      D08101 Ketobemidone hydrochloride
      D08343 Pethidine (INN)
      D01383 Meperidine hydrochloride (USP)
      D07809 Dextropropoxyphene (INN)
      D00482 Propoxyphene hydrochloride (USAN)
      D05632 Propoxyphene napsylate (USAN)
      D00498 Pentazocine (JP19/USP/INN)
      D02111 Pentazocine lactate (USP)
      D02227 Pentazocine hydrochloride (JAN/USP)
      D07132 Buprenorphine (JAN/INN)
      D00836 Buprenorphine hydrochloride (JP19/USP)
      D03197 Butorphanol (USAN/INN)
      D00837 Butorphanol tartrate (JAN/USP)
      D08246 Nalbuphine (INN)
      D00843 Nalbuphine hydrochloride (USAN)
      D08597 Tilidine (INN)
      D06147 Tilidine hydrochloride (USAN)
      D08623 Tramadol (INN)
      D01355 Tramadol hydrochloride (JP19/USP)
      D00838 Dezocine (USAN)
      D08182 Meptazinol (INN)
      D04924 Meptazinol hydrochloride (USAN)
      D06007 Tapentadol (USAN/INN)
      D10199 Tapentadol hydrochloride (JAN)
      D11214 Oliceridine (USAN/INN)
      D05113 Naltrexone (USAN/INN)
      D02095 Naltrexone hydrochloride (USP)
      D05111 Nalmefene (USAN/INN)
      D02104 Nalmefene hydrochloride
      D10812 Nalmefene hydrochloride hydrate (JAN)
      D08195 Methadone (BAN)
      D02102 Methadone hydrochloride (JAN/USP)
      D04716 Levomethadyl acetate (USAN)
      D00840 Levomethadyl acetate hydrochloride (USAN)
      D08121 Levomethadone (INN)
      D08122 Levomethadone hydrochloride
      D07286 Diamorphine (BAN)
      D07810 Diacetylmorphine hydrochloride
      D07929 Ethylmorphine (BAN)
      D02205 Ethylmorphine hydrochloride hydrate (JP19)
      D08045 Hydrocodone (INN)
      D03725 Hydrocodone bitartrate (USP)
      D04461 Hydrocodone polistirex (USAN)
      D08046 Hydrocodone hydrochloride
      D00195 Codeine (USP)
      D02101 Codeine phosphate (USP)
      D03579 Codeine polistirex (USAN)
      D03580 Codeine sulfate (USP)
      D07740 Codeine hydrochloride

Name of this hierarchy: Target-based Classification of Drugs
KEGG BRITE hierarchy br08310
